Adenosylcobalamin biosynthesis in Mycobacterium bovis (strain BCG / Pasteur 1173P2)

Class: Cofactor biosynthesis

Member: Cobyric acid synthase, gene cobQ (BCG_0293c), UniProt A1KF76
  Function: Catalyzes amidations at positions B, D, E, and G on adenosylcobyrinic A,C-diamide. NH(2) groups are provided by glutamine, and one molecule of ATP is hydrogenolyzed for each amidation.
  Evidence for the pathway: by sequence model

Sub-pathway: adenosylcobalamin from cob(II)yrinate a,c-diamide
Step 7 of 7: Adenosylcobinamide-GDP ribazoletransferase, gene cobS (BCG_2224), UniProt A1KKQ0, EC 2.7.8.26
  alpha-ribazole + adenosylcob(III)inamide-GDP = adenosylcob(III)alamin + GMP + H(+) [RHEA:16049]
  alpha-ribazole 5'-phosphate + adenosylcob(III)inamide-GDP = adenosylcob(III)alamin 5'-phosphate + GMP + H(+) [RHEA:23560]
  Cofactors: Mg(2+)
  Location: Cell membrane; Multi-pass membrane protein
  Evidence for the pathway: by sequence model
